Compound: Nicotinamide-beta-riboside
KEGG compound C03150
Also called: N-Ribosylnicotinamide; 1-(beta-D-Ribofuranosyl)nicotinamide

Properties
  Formula: C11H15N2O5
  Exact mass: 255.0981
  Mol weight: 255.25

Reactions
  Nicotinamide-beta-riboside + H2O <=> Nicotinamide + D-Ribose (R01273, EC 3.2.2.3, 3.2.2.1)
  Nicotinamide-beta-riboside + Orthophosphate <=> Nicotinamide + alpha-D-Ribose 1-phosphate (R02294, EC 2.4.2.1)
  Nicotinamide D-ribonucleotide + H2O <=> Nicotinamide-beta-riboside + Orthophosphate (R02323, EC 3.1.3.5, 3.1.3.-)
  ATP + Nicotinamide-beta-riboside <=> ADP + Nicotinamide D-ribonucleotide (R02324, EC 2.7.1.22)
  1-(beta-D-Ribofuranosyl)-1,4-dihydronicotinamide + Quinone <=> Nicotinamide-beta-riboside + Hydroquinone (R07361, EC 1.10.5.1)

Pathways
  Nicotinate and nicotinamide metabolism (map00760)
  Metabolic pathways (map01100)
  Longevity regulating pathway - worm (map04212)

Cross-references
  CAS: 1341-23-7
  PubChem: 6038
  PDB-CCD: NNR[PDBj]
  NIKKAJI: J490.568G
